iECDH1ME8569_1439: Alternate Carbon
Organism: Escherichia coli DH1
2 reactions and 1 gene.
The model file names no subsystems; reactions are grouped by the subsystem or pathway that their identifiers have in BiGG, VMH, KEGG or MetaCyc, so a group may be only a fragment of its pathway.

- Trans-Aconitate <=> Cis-Aconitate in the cytosol. Aconitate isomerase (spontaneous) (EC 5.3.3.7), spontaneous (no gene). Rhea 17266, 17268; KEGG R02244; MetaNetX MNXR95382.
- Trans-Aconitate + S-Adenosyl-L-methionine => E-3-carboxy-2-pentenedioate 6-methyl ester + S-Adenosyl-L-homocysteine in the cytosol. Trans-aconitate methyltransferase (EC 2.1.1.144), encoded by tam [ECDH1ME8569_1462]. Rhea 14971, 14970; KEGG R05763; MetaNetX MNXR95383.